Caption: The retrograde response signaling pathway. This schematic view summarizes the core elements of the retrograde response. Stress, whether metabolic or osmotic, triggers the pathway, 27 and nutrients modulate the response through TORC1. Rtg2 sequesters Mks1 when a drop in mitochondrial membrane potential signals mitochondrial dysfunction. This prevents the Mks1-Bmh1/2 complex from inhibiting the partial dephosphorylation of Rtg3 in the Rtg1-Rtg3 heterodimer. Partial dephosphorylation results in the translocation of this transcription factor from the cytoplasm to the nucleus, where it activates retrograde response target genes, resulting in an increase in longevity. The Hog1 protein kinase, in response to hyperosmotic shock, facilitates this translocation, as well. Hog1 is also required for chromatin binding of Rtg1-Rtg3 and the transactivation of retrograde response target genes. TORC1 responds to nutrient availability by inhibiting retrograde signaling both upstream and downstream of Rtg2. The core retrograde response depicted here cross-talks with several other signaling pathways (see text). Notably, sphingolipid signaling interacts with the retrograde response modulating the effects of TORC1 on autophagy. A key target of ceramide signaling is the PP2A, Sit4, one of the mediators of TORC1 signaling. These interactions have important implications for cellular quality control. The retrograde response also impacts the mutual interaction of mitochondria and the vacuole, with consequences for yeast longevity.
Paper: The Retrograde Response – A Conserved Compensatory Reaction to Damage from Within and from Without. S. Michal Jazwinski. Prog Mol Biol Transl Sci. ;127:133-154. PMC4271643, F1
Pathway figure: The retrograde response signaling pathway
